MNXR138355: adrenodoxin-NADP(+) reductase

Reaction: 2 NADP(+) + a reduced  adrenodoxin = 2 NADPH + Oxidized adrenal ferredoxin
Not balanced or not checked.
Compounds:
- NADP(+) (MNXM5; chebi:58349), C21H25N7O17P3, charge -3, SMILES NC(=O)C1=CC=C[N+]([C@@H]2O[C@H](COP(=O)([O-])OP(=O)([O-])OC[C@H]3O[C@@H](N4C=NC5=C4N=CN=C5N)[C@H](OP(=O)([O-])[O-])[C@@H]3O)[C@@H](O)[C@H]2O)=C1
- a reduced  adrenodoxin (MNXM804; metacycM:Reduced-adrenal-ferredoxins), Fe2S2*8, charge 1, SMILES [*][*][Fe+2]1([*][*])[S-2][Fe+3]([*][*])([*][*])[S-2]1
- NADPH (MNXM738702; chebi:57783), C21H26N7O17P3, charge -4, SMILES NC(=O)C1=CN([C@@H]2O[C@H](COP(=O)([O-])OP(=O)([O-])OC[C@H]3O[C@@H](N4C=NC5=C4N=CN=C5N)[C@H](OP(=O)([O-])[O-])[C@@H]3O)[C@@H](O)[C@H]2O)C=CC1
- Oxidized adrenal ferredoxin (MNXM91675; biggM:adfdOX)
EC numbers: 1.18.1.6 (adrenodoxin-NADP(+) reductase)

The same reaction in each source database:
- BiGG FRDO2r: 2 Nicotinamide adenine dinucleotide phosphate - reduced + Oxidized adrenal ferredoxin = 2 Nicotinamide adenine dinucleotide phosphate + Reduced adrenal ferredoxin
